Kinetic measurements of one enzymatic reaction
Rattus norvegicus: alpha-glucosidase (EC 3.2.1.20), Si (P23739). Source: Enzymatic formation of a nonreducing L-ascorbic acid alpha-glucoside: purification and properties of alpha-glucosidases catalyzing site-specific transglucosylation from rat small intestine (PMID 2141837).
  - forward direction; tissue small intestine; rate law Michaelis-Menten; pH 6, 37 °C; Vmax 0.0003933 katal g^-1, Km(2-O-alpha-D-Glucopyranosyl-L-ascorbic acid) 0.0092 M
Rattus norvegicus: alpha-glucosidase (EC 3.2.1.20), Gaa (Q6P7A9). Source: Enzymatic formation of a nonreducing L-ascorbic acid alpha-glucoside: purification and properties of alpha-glucosidases catalyzing site-specific transglucosylation from rat small intestine (PMID 2141837).
  - forward direction; tissue small intestine; rate law Michaelis-Menten; pH 6, 37 °C; Km(2-O-alpha-D-Glucopyranosyl-L-ascorbic acid) 0.0072 M, Vmax 0.00101 katal g^-1

Reaction: H2O + 2-O-alpha-D-Glucopyranosyl-L-ascorbic acid <-> alpha-D-Glucose + L-Ascorbate (SABIO-RK)